hydrogen to fumarate electron transfer

Organisms with evidence: Escherichia coli str. K-12 substr. MG1655, Helicobacter pylori 26695
Source: MetaCyc

Reactions in order:
1. H+ + a menaquinone + H2 [out] <=> H+ [out] + a menaquinol (EC 1.12.5.1; RXN0-7399)
   enzyme: hydrogen:menaquinone oxidoreductase, gene not recorded
2. a menaquinol [out] + fumarate <=> a menaquinone [out] + succinate (EC 1.3.5.1; R601-RXN)
   enzyme: fumarate reductase [Escherichia coli], encoded by frdA (b4154) + frdB (b4153) + frdC (b4152) + frdD (b4151); cofactors: a [2Fe-2S] iron-sulfur cluster, a [3Fe-4S] iron-sulfur cluster, a [4Fe-4S] iron-sulfur cluster, FAD; inhibited by malonate (competitive), pentachlorophenol (competitive), a ubiquinol analogue (competitive), a 2-alkyl-dinitrophenol derivative (competitive), oxaloacetate, 2-n-heptyl-4-hydroxyquinoline-N-oxide (noncompetitive), a 2-alkyl-dinitrophenol derivative (noncompetitive); located in inner membrane (sensu Gram-negative Bacteria), cytosol
   enzyme: fumarate reductase [Helicobacter pylori], encoded by frdC (HP_0193) + frdA (HP_0192) + frdB (HP_0191)

Genes (4): frdA, frdB, frdC, frdD

Identifier: PWY0-1576
Pathway class: Anaerobic Respiration; Electron Transfer Chains
Expected taxonomic range: Bacteria; Archaea
